# Dihydroetorphine
KEGG compound C22732
Also called: 7,8-Dihydro-7alpha-[1-(R)-hydroxy-1-methylbutyl]-6,14-endo-ethanotetrahydrooripavine

Properties:
  Formula: C25H35NO4
  Exact mass: 413.2566
  Mol weight: 413.55

Classification:
  Narcotics and psychotropics in Japan [br08308.html] > Narcotics by Cabinet Order Article 1 (163 substances)

Cross-references:
  CAS: 14357-76-7
  PubChem: 497620087
